Compound: Nifurtimox
KEGG compound C08002

## Properties
- Formula: C10H13N3O5S
- Exact mass: 287.0576
- Mol weight: 287.29

## Comment
- Same as: D00833

## Cross-references
- CAS: 23256-30-6
- PubChem: 10203
- ChEBI: 7566
- J-GLOBAL: J16.764I
